Listeria monocytogenes 10403S: enzymatic reactions outside pathways, EC 3.5

Source: 10403s_RastCyc

Reactions:
- an N-carbamoyl-L-amino acid + H2O <=> an L-2-amino-acid + ammonia + CO2 (EC 3.5.1.87; 3.5.1.87-RXN)
   enzyme: N-carbamoyl-L-amino acid hydrolase (EC 3.5.1.87), encoded by LMRG_00219
- indole-3-acetamide + H2O <=> H+ + indole-3-acetate + ammonia (EC 3.5.1.4; RXNN-404)
   enzyme: FIG048753: Aliphatic amidase amiE (EC 3.5.1.4), encoded by LMRG_02589
- 5,10-methenyl-tetrahydropteroyl-[γ-Glu](n) + H2O <=> an N10-formyl-tetrahydrofolate (EC 3.5.4.9; RXN-6282)
   enzyme: Methylenetetrahydrofolate dehydrogenase (NADP+) (EC 1.5.1.5) / Methenyltetrahydrofolate cyclohydrolase (EC 3.5.4.9), encoded by LMRG_00810
- dCMP + H2O <=> ammonia + dUMP (EC 3.5.4.12; DCMP-DEAMINASE-RXN)
   enzyme: dCMP deaminase (EC 3.5.4.12); Late competence protein ComEB, encoded by LMRG_00936
- a peptidoglycan + H2O <=> a deacetylated peptidoglycan + acetate + H+ (EC 3.5.1.104; RXN-11290)
   enzyme: Peptidoglycan N-acetylglucosamine deacetylase, encoded by pgdA (LMRG_00107)
- H2O + N-succinyl-L,L-2,6-diaminopimelate <=> L,L-diaminopimelate + succinate (EC 3.5.1.18; SUCCDIAMINOPIMDESUCC-RXN)
   enzyme: succinyl-diaminopimelate desuccinylase, encoded by dapE (LMRG_02611)
- acrylamide + H2O <=> ammonia + acrylate + H+ (EC 3.5.1.4; R311-RXN)
   enzyme: FIG048753: Aliphatic amidase amiE (EC 3.5.1.4), encoded by LMRG_02589
- H2O + a monocarboxylic acid amide <=> a monocarboxylate + ammonia + H+ (EC 3.5.1.4; AMIDASE-RXN)
   enzyme: FIG048753: Aliphatic amidase amiE (EC 3.5.1.4), encoded by LMRG_02589
- H2O + thiamin <=> H+ + 4-methyl-5-(β-hydroxyethyl)thiazole + hydroxymethylpyrimidine (EC 3.5.99.2; THIAMINASE-RXN)
   enzyme: FIG034727: Thiaminase II (EC 3.5.99.2), encoded by LMRG_00008
- 4-guanidinobutyramide + H2O <=> H+ + ammonia + 4-guanidinobutyrate (EC 3.5.1.4; GUANIDINOBUTANAMIDE-NH3-RXN)
   enzyme: FIG048753: Aliphatic amidase amiE (EC 3.5.1.4), encoded by LMRG_02589
- H2O + a β-lactam <=> a substituted β-amino acid (EC 3.5.2.6; BETA-LACTAMASE-RXN)
   enzyme: beta-lactamase, encoded by LMRG_01063
- H2O + formamide <=> H+ + ammonia + formate (EC 3.5.1.49; FORMAMIDASE-RXN)
   enzyme: formamidase, encoded by LMRG_02147
- nicotinamide + H2O <=> H+ + ammonia + nicotinate (EC 3.5.1.4; R314-RXN)
   enzyme: FIG048753: Aliphatic amidase amiE (EC 3.5.1.4), encoded by LMRG_02589
- N-acetyl-L-citrulline + H2O <=> L-citrulline + acetate (EC 3.5.1.16; RXN-7933)
   enzyme: Acetylornithine deacetylase, encoded by dapE (LMRG_02611)
- a [protein] N-terminal-formyl-L-methionine + H2O <=> a [protein] N-terminal L-methionine + H+ + formate (EC 3.5.1.88; 3.5.1.88-RXN)
   enzyme: Peptide deformylase (EC 3.5.1.88), encoded by LMRG_00512
- GlcNAc-1,6-anhMurNAc-L-Ala-γ-D-Glu-DAP-D-Ala + H2O <=> N-acetyl-β-D-glucosamine(anhydrous)-N-acetylmuramate + L-Ala-γ-D-Glu-DAP-D-Ala (EC 3.5.1.28; RXN0-5225)
   enzyme: N-acetylmuramoyl-L-alanine amidase, encoded by ami (LMRG_02909); located in cell wall (sensu Gram-positive Bacteria)
   enzyme: FIG001385: N-acetylmuramoyl-L-alanine amidase (EC 3.5.1.28), encoded by LMRG_01449, LMRG_02378
- H2O + N-acetyl-D-galactosamine-6-phosphate <=> acetate + D-galactosamine-6-phosphate (EC 3.5.1.25; 3.5.1.80-RXN)
   enzyme: N-acetylglucosamine-6-phosphate deacetylase, encoded by nagA (LMRG_02055)
   enzyme: N-acetylglucosamine-6-phosphate deacetylase (EC 3.5.1.25), encoded by LMRG_01262
- a peptidoglycan + H2O <=> N-acetylmuramate + a peptide (EC 3.5.1.28; 3.5.1.28-RXN)
   enzyme: FIG001385: N-acetylmuramoyl-L-alanine amidase (EC 3.5.1.28), encoded by LMRG_01449, LMRG_02378
   enzyme: N-acetylmuramoyl-L-alanine amidase, encoded by ami (LMRG_02909); located in cell wall (sensu Gram-positive Bacteria)
